Automatic matches of the figure's words to Homo sapiens gene names (unchecked): NFS1, AASS, AFMID, GOT2, HPPD, HAL, HGD, SUOX, GSTZ1, KYNU, AMDHD1, FAH, AMT, GLDC, FICD, DLD, GCSH, GCAT, GLS, TDH, PRODH, SDS, OAT

Caption: Model of amino acid degradation in I. scapularis. The main enzymes involved in tyrosine, cysteine, glycine, alanine, glycine, glutamate, glutamine, arginine, lysine, tryptophan, histidine, threonine, proline, leucine (Leu), isoleucine (Iso) and valine (Val) degradation and identified in the genome of I. scapularis (Table ) are shown. The interplay between amino acid and glucose metabolism (i.e., glycolysis and TCA cycle) intermediates is also shown. The names of the enzymes were abbreviated as follow: tyrosine aminotransferase (TAT), hydroxyphenylpyruvate dioxygenase (HPPD), homogentisate 1,2-dioxygenase (HGD), maleylacetoacetate isomerase (GSTZ1), fumarylacetoacetate hydrolase (FAH), α-aminoadipic semialdehyde synthase (AASS), histidine ammonia-lyase (HAL), urocanate hydratase 1 (UROC1), imidazolone propionase (AMDHD1), formiminotransferase cyclodeaminase (FTCD), tryptophan 2,3-dioxygenase (TDO), kynurenine formamidase (AFMID), kynurenine 3-monooxygenase (KMO), kynurenine-oxoglutarate transaminase 3 (KYAT3), kynureninase (KYNU), 3-hydroxyanthranilate 3,4-dioxygenase (HAAO), branched-chain amino acid aminotransferase (BCAT), isovaleryl-CoA dehydrogenase (IVD), short/branched-chain acyl-CoA dehydrogenase (SBCAD), isobutyryl-CoA dehydrogenase (IBD), cysteine dioxygenase 1 (CDO1), GOT2 aspartate aminotransferase (GOT2), cysteine desulfurase (NFS1), alanine transaminase (ALT), sulfite oxidase (SUOX), glycine cleavage complex (GCC) which includes four enzymes: aminomethyltransferase (AMT), glycine dehydrogenase (GLDC), dihydrolipoamide dehydrogenase (DLD) and glycine cleavage system H protein (GCSH), 2-amino-3-ketobutyrate coenzyme A ligase (GCAT), threonine dehydrogenase (TDH), L-serine dehydratase/L-threonine deaminase (SDS), glutaminase (GLS), proline dehydrogenase (PRODH), delta-1-pyrroline-5-carboxylate dehydrogenase (P5CDH), ornithine aminotransferase (OAT), arginase (ARG), nitric oxide synthase (NOS) and branched-chain α-ketoacid dehydrogenase complex (BCKDC) which includes three enzymes (branched-chain α-keto acid decarboxylase, lipoamide acyltransferase and dihydrolipoamide dehydrogenase) no displayed in the figure (Table ). Citrulline is transformed in arginine by a “two-step reaction” including argininosuccinate synthetase (ASS) and argininosuccinate lyase (ASL) which are not displayed in the figure but are available in Table . The metabolic intermediates were abbreviated as follow: oxaloacetate (OAA), N5-N10-methylene tetrahydrofolate (NNmTHF), 5-formiminotetrahydrofolate (NfTHF) and tetrahydrofolate (THF). The VOMIT pathway (where V stands for valine, O for odd-chain fatty acids, M for methionine, I for isoleucine, and T for threonine) enzymes transform α-ketobutyrate and propionyl CoA into the TCA cycle intermediate succinyl-CoA. The VOMIT pathway enzymes (propionyl-CoA carboxylase beta chain, methylmalonyl-CoA epimerase and methylmalonyl-CoA mutase) are not displayed in the figure but are available in Table . Glutamate γ-semialdehyde is the open-chain tautomer of Δ1-pyrroline-5-carboxylate. The circular arrow symbol represents the nonenzymatic and reversible interconversion of Δ1-pyrroline-5-carboxylate to glutamate γ-semialdehyde. The asterisk shows the position of a desulfurization reaction.
Paper: Ixodes scapularis Tick Cells Control Anaplasma phagocytophilum Infection by Increasing the Synthesis of Phosphoenolpyruvate from Tyrosine. Alejandro Cabezas-Cruz, et al. Front Cell Infect Microbiol. 2017;7:375. PMC5562928, F2
Pathway figure: Amino acid degradation in I
